cortisol 21-sulfate(1-) (Homo sapiens): relations recorded in HumanCyc
The pairs below are inferred automatically from reactions and complexes. Any citations are for those, not for the pair itself.

cortisol 21-sulfate(1-) is produced from 3'-phosphonato-5'-adenylyl sulfate(4-); cortisol.